IL34+CSF1
Organism: Homo sapiens

Receptors in cell-cell communication lists:
1. CSF1R (Macrophage colony-stimulating factor 1 receptor): listed by ICELLNET v2; Cytokine: RTK; PMID 26095744